Pathway figure: Ethylene biosynthesis and transduction pathway
Paper: Ethylene, a Hormone at the Center-Stage of Nodulation. Frédérique C. Guinel. Front Plant Sci. 2015;6:1121. PMC4714629, F3
Automatic matches of the figure's words to Homo sapiens gene names (unchecked): MAT1A, ACACA, MAPK6, SLC31A1, ZNF346, ACACB, KLK15, MAPK3, EBF1, MECR, EBF2

Caption: Ethylene biosynthesis and transduction pathway. Methionine is the precursor of ethylene (pink triangle). It is converted into S-adenosyl-methionine (SAM) by SAM synthetase (SAMS); SAM is converted into 1-aminocyclopropane-1-carboxylate (ACC) by ACC synthase (ACS). ACC is later converted into ethylene by ACC oxidase (ACO). Both auxin and cytokinin are known to promote ethylene production; the former up-regulates ACS expression whereas the latter prevents ACS degradation. Ethylene is known to modulate its own levels by stimulating (+) or inhibiting (-) ACO activity. ACC deaminase is an enzyme found in certain types of bacteria; it converts ACC into ammonia and α-ketobutyrate and both may be used as nutrients by the bacteria. When no ethylene is sensed in a cell (circle 1), ethylene receptors (such as ETR1) located on the ER membrane promote CTR1 activity; in doing so, they allow CTR1 to phosphorylate EIN2 which inactivates it. Upon ethylene perception (circle 2), ETR1 is dephosphorylated and CTR1 is switched off. ETR1 can now bind efficiently to EIN2 which is activated. Its C-end terminus (small yellow star) is cleaved and moves to the nucleus where it stabilizes the transcription factors EIN3 and EIL1, which are then able as dimers to trigger the expression of ethylene-responsive genes, inducing many developmental and biochemical events. When ethylene is not perceived, EIN3 and EIL1 are targeted to proteasomes via the action of EBF1/2. MAP kinases 3 and 6 (MAPK3/6) are known to activate ACS enzymes and to phosphorylate EIN3 in Arabidopsis, protecting it from degradation. Jasmonic acid is known to work synergistically with ethylene by promoting the degradation of JAZ2, a protein known to repress EIN3/EIL1. Finally, EIN3/EIL1 inhibits salicylic acid synthesis as they bind to the promoter of SID2, one of its biosynthetic genes, thus inactivating it.
